Pathway figure: Construction of E
Paper: Genome‐scale Metabolic Modeling Guided Escherichia coli Engineering for De Novo Biosynthesis of Chrysanthemic Acid. Jiangpeng Yu, et al. Adv Sci (Weinh). 2026 Jan;13(2). PMC12786348, F1

Caption: Construction of E. coli chrysanthemic acid cell factory modules and the titer of each module in this study. A) Simplified biosynthetic pathway of chrysanthemic acid from acetyl‐CoA. B) Module I: DMAPP supply module; Module II: Chrysanthemol biosynthesis module; Module III: Chrysanthemic acid biosynthesis module. E. coli: purple; S. cerevisiae: blue; T. cinerariifolium: green. AtoB, acetoacetyl‐CoA thiolase from E. coli; HMGS, HMG‐CoA synthase; tHMGR, truncated HMG‐CoA reductase; ERG12, mevalonate kinase; ERG8, phosphomevalonate kinase; MVD1, mevalonate pyrophosphate decarboxylase; idi, IPP isomerase from E. coli; CDS, chrysanthemyl diphosphate synthase, Nudix1, Chloroplast nudix_hydrolase; ADH2, alcohol dehydrogenase 2; ALDH1, Aldehyde dehydrogenase 1
